Pathway figure: The glycolytic pathway, the gluconeogenic pathway, the TCA cycle, and the pentose phosphate pathway in E
Paper: Protein solubility and differential proteomic profiling of recombinant Escherichia coli overexpressing double-tagged fusion proteins. Chung-Hsien Cheng, et al. Microb Cell Fact. 2010;9:63-63. PMC2940792, F2
Possible Homo sapiens genes, matched automatically to the figure's text: WDTC1

Caption: The glycolytic pathway, the gluconeogenic pathway, the TCA cycle, and the pentose phosphate pathway in E. coli cultured in LB medium. Up- and down-regulated proteins resulting from the proteome profiling are marked with ⊕ and ⊖, respectively.
